ModelSEED model template for Gram-positive bacteria, version 7. Each reaction is followed by the functional roles that bring it into a model.

2-Chloro-5-oxo-2,5-dihydrofuran-2-acetate <=> H+ + 3-Chloro-cis,cis-muconate (rxn02970; conditional)
H+ + 3-Chloro-cis,cis-muconate => CO2 + Cl- + Protoanemonin (rxn03691; conditional)
Cl- + trans-2-Chlorodienelactone <=> 2,5-Dichloro-cis,cis-muconate (rxn03693; conditional)
O2 + Quinol => H+ + 4-Hydroxymuconic semialdehyde (rxn03560; gapfilling)
H2O + NAD + 4-Hydroxymuconic semialdehyde <=> NADH + 2 H+ + Maleylacetate (rxn03551; conditional)
H2O + 4-Carboxymethylenebut-2-en-4-olide <=> H+ + Maleylacetate (rxn02747; conditional)
H2O + trans-4-Carboxymethylenebut-2-en-4-olide <=> H+ + Maleylacetate (rxn04653; conditional)
NADPH + O2 + H+ + Resorcin => H2O + NADP + Hydroxyquinol (rxn03563; conditional)
O2 + Hydroxyquinol => 2 H+ + Maleylacetate (rxn02745; conditional)
H2O + Chloroacetic acid <=> H+ + Cl- + Glycolate (rxn03599; conditional)
2,4-Dichloro-cis,cis-muconate <=> Cl- + trans-2-Chlorodienelactone (rxn03694; conditional)
Benzene hexachloride <=> H+ + Cl- + gamma-Pentachlorocyclohexene (rxn03687; conditional)
gamma-Pentachlorocyclohexene <=> H+ + Cl- + 1,3,4,6-Tetrachloro-1,4-cyclohexadiene (rxn03688; conditional)
H2O + 1,3,4,6-Tetrachloro-1,4-cyclohexadiene <=> H+ + Cl- + 2,4,5-Trichloro-2,5-cyclohexadiene-1-ol (rxn03670; conditional)
H2O + 2,4,5-Trichloro-2,5-cyclohexadiene-1-ol <=> H+ + Cl- + 2,5-Dichloro-2,5-cyclohexadiene-1,4-diol (rxn03671; conditional)
NAD + 2,5-Dichloro-2,5-cyclohexadiene-1,4-diol <=> NADH + H+ + 2,5-Dichlorohydroquinone (rxn03557; conditional)
2 GSH + 2,5-Dichlorohydroquinone <=> H+ + Cl- + Oxidized glutathione + Chloroquinol (rxn03581; conditional)
H+ + Cl- + Trichlorobenzene A <=> 1,3,4,6-Tetrachloro-1,4-cyclohexadiene (rxn03779; gapfilling)
NAD + 3,6-Dichloro-cis-1,2-dihydroxycyclohexa-3,5-diene <=> NADH + H+ + 3,6-Dichlorocatechol (rxn03698; conditional)
O2 + 3,6-Dichlorocatechol => 2 H+ + 2,5-Dichloro-cis,cis-muconate (rxn03709; gapfilling)
O2 + 2-Oxoglutarate + 2,4-D => CO2 + Succinate + Glyoxalate + 2,4-Dichlorophenol (rxn03719; gapfilling)
NADPH + O2 + H+ + 2,4-Dichlorophenol => H2O + NADP + 3,5-Dichlorocatechol (rxn02807; conditional)
O2 + 3,5-Dichlorocatechol => 2 H+ + 2,4-Dichloro-cis,cis-muconate (rxn03707; gapfilling)
NADH + O2 + H+ + p-Dichlorobenzene => NAD + 3,6-Dichloro-cis-1,2-dihydroxycyclohexa-3,5-diene (rxn03729; conditional)
NADH + O2 + H+ + 2,6-Dichlorophenol => H2O + NAD + 2,6-Dichlorohydroquinone (rxn03748; conditional)
H2O + O2 + 2,6-Dichlorohydroquinone => 2 H+ + Cl- + 2-Chloromaleylacetate (rxn03708; gapfilling)
H2O + cis-2-Chlorodienelactone <=> H+ + 2-Chloromaleylacetate (rxn03801; conditional)
cis-2-Chlorodienelactone <=> trans-2-Chlorodienelactone (rxn03142; conditional)
2 NADH + O2 + H+ + 2,4,6-Trichlorophenol => H2O + 2 NAD + Cl- + 2,6-Dichlorohydroquinone (rxn03749; conditional)
H2O + 2,6-Dichlorohydroquinone <=> Cl- + 6-Chlorohydroxyquinol (rxn03745; gapfilling)
5,6-Dichloro-1,3-cyclohexadiene <=> H+ + Cl- + Chlorobenzene (rxn03824; gapfilling)
O2 + 2 4-CPA => 2 Glyoxalate + 2 p-Chlorophenol (rxn03786; gapfilling)
NADPH + O2 + H+ + p-Chlorophenol => H2O + NADP + 4-Chlorocatechol (rxn03741; conditional)
O2 + 4-Chlorocatechol => 2 H+ + 3-Chloro-cis,cis-muconate (rxn02969; conditional)
NADH + O2 + H+ + Trichlorobenzene A => NAD + 3,4,6-Trichloro-cis-1,2-dihydroxycyclohexa-3,5-diene (rxn04646; conditional)
NAD + 3,4,6-Trichloro-cis-1,2-dihydroxycyclohexa-3,5-diene <=> NADH + H+ + 3,4,6-Trichlorocatechol (rxn04647; conditional)
O2 + 3,4,6-Trichlorocatechol => 2 H+ + 2,3,5-Trichloro-cis,cis-muconate (rxn04648; conditional)
H2O + 2,5-Dichloro-carboxymethylenebut-2-en-4-olide <=> H+ + 2,5-Dichloro-4-oxohex-2-enedioate (rxn04650; conditional)
2 NADH + H+ + 2,5-Dichloro-4-oxohex-2-enedioate <=> 2 NAD + Cl- + 2-Chloro-3-oxoadipate (rxn04663; conditional)
2,3,5-Trichloro-cis,cis-muconate <=> Cl- + 2,5-Dichloro-carboxymethylenebut-2-en-4-olide (rxn04649; conditional)
O2 + 3-Chlorocatechol => 2 H+ + 2-Chloro-cis,cis-muconate (rxn04654; conditional)
2-Chloro-cis,cis-muconate <=> Cl- + trans-4-Carboxymethylenebut-2-en-4-olide (rxn07169; conditional)
H+ + Cl- + Oxidized glutathione + Quinol <=> 2 GSH + Chloroquinol (rxn06893; conditional)
NADH + O2 + H+ + Chlorobenzene => NAD + 3-Chloro-cis-1,2-dihydroxycyclohexa-3,5-diene (rxn04671; conditional)
NAD + 3-Chloro-cis-1,2-dihydroxycyclohexa-3,5-diene <=> NADH + H+ + 3-Chlorocatechol (rxn04672; conditional)
2 NADPH + O2 + H+ + PCP => H2O + 2 NADP + Cl- + Tetrachlorohydroquinone (rxn06545; conditional)
2 GSH + Tetrachlorohydroquinone <=> H+ + Cl- + Oxidized glutathione + 2,3,6-Trichlorohydroquinone (rxn03702; gapfilling)
2 GSH + 2,3,6-Trichlorohydroquinone <=> H+ + Cl- + Oxidized glutathione + 2,6-Dichlorohydroquinone (rxn03703; gapfilling)
2-Chloro-5-oxo-2,5-dihydrofuran-2-acetate <=> H+ + Cl- + 4-Carboxymethylenebut-2-en-4-olide (rxn06711; gapfilling)
H2O + beta-BHC <=> H+ + Cl- + beta-2,3,4,5,6-Pentachlorocyclohexanol (rxn07484; conditional)
H2O + beta-2,3,4,5,6-Pentachlorocyclohexanol <=> H+ + Cl- + beta-2,3,5,6-Tetrachloro-1,4-cyclohexanediol (rxn07485; conditional)
O2 + 3-Chlorocatechol => H+ + 3-Chloro-2-hydroxymuconic semialdehyde (rxn07618; conditional)
NADH + O2 + H+ + 2,4,5-Trichlorophenoxyacetic acid => H2O + NAD + Glyoxalate + 2,4,5-Trichlorophenol (rxn11653; conditional)
2 NADH + O2 + H+ + 2,4,5-Trichlorophenol => H2O + 2 NAD + Cl- + 2,5-Dichlorohydroquinone (rxn03747; conditional)
2 NADH + O2 + H+ + 2,5-Dichlorohydroquinone => H2O + 2 NAD + Cl- + 5-Chloro-1,2,4-trihydroxybenzene (rxn03746; conditional)
5-Chloro-1,2,4-trihydroxybenzene <=> 2 H+ + Cl- + Hydroxybenzoquinone (rxn06908; conditional)
O2 + 4-Chlorocatechol => H+ + 5-Chloro-2-hydroxymuconic semialdehyde (rxn03706; conditional)
2,4,5-Trichloro-2,5-cyclohexadiene-1-ol <=> H+ + Cl- + 2,5-DCP (rxn03780; gapfilling)
H2O + Protoanemonin <=> H+ + cis-Acetylacrylate (rxn03800; conditional)
NADH + 2-Chloromaleylacetate <=> NAD + Cl- + Maleylacetate (rxn06904; conditional)

Name of this pathway: Chlorocyclohexane and chlorobenzene degradation